Curated chemical-gene interactions, Comparative Toxicogenomics Database (part 13 of 72)
Organism: Homo sapiens

- [Air Pollutants results in increased abundance of the compound] which results in increased expression of CLDND1 mRNA (PMID 35653832)
- [Air Pollutants results in increased abundance of the compound] which results in decreased expression of CLEC2B mRNA (PMID 37586242)
- [Air Pollutants results in increased abundance of the compound] which results in increased expression of CLEC2D mRNA (PMID 38156290)
- [Air Pollutants results in increased abundance of the compound] which results in increased expression of CLEC7A mRNA (PMID 37586242)
- [Air Pollutants results in increased abundance of the compound analog] which results in increased expression of CLGN mRNA (PMID 38156290)
- [Air Pollutants results in increased abundance of the compound] which results in decreased expression of CLGN mRNA (PMID 37586242)
- [Air Pollutants results in increased abundance of the compound] which results in increased expression of CLGN mRNA (PMID 38156290)
- [Air Pollutants results in increased abundance of the compound analog] which results in increased expression of CLHC1 mRNA (PMID 38156290)
- [Air Pollutants results in increased abundance of the compound] which results in increased expression of CLHC1 mRNA (PMID 38156290)
- [Air Pollutants results in increased abundance of the compound analog] which results in decreased expression of CLIC3 mRNA (PMID 38156290)
- [Air Pollutants results in increased abundance of the compound] which results in decreased expression of CLIC3 mRNA (PMID 38156290)
- [Air Pollutants results in increased abundance of the compound analog] which results in decreased expression of CLIP3 mRNA (PMID 38156290)
- [Air Pollutants results in increased abundance of the compound] which results in decreased expression of CLIP3 mRNA (PMID 38156290)
- [Air Pollutants results in increased abundance of the compound] which results in increased expression of CLIP4 mRNA (PMID 38156290)
- [Air Pollutants results in increased abundance of the compound] which results in increased expression of CLK3 mRNA (PMID 37586242)
- [Air Pollutants results in increased abundance of the compound] which results in decreased expression of CLMN mRNA (PMID 38156290)
- [Air Pollutants results in increased abundance of the compound analog] which results in increased expression of CLMP mRNA (PMID 38156290)
- [Air Pollutants results in increased abundance of the compound] which results in decreased expression of CLMP mRNA (PMID 37586242)
- [Vehicle Emissions results in increased abundance of the compound] which results in increased expression of CLN3 mRNA (PMID 36877189)
- [Air Pollutants results in increased abundance of the compound] which results in decreased expression of CLN5 mRNA (PMID 37586242)
- [Air Pollutants results in increased abundance of the compound] which results in decreased expression of CLOCK mRNA (PMID 37586242)
- [Vehicle Emissions results in increased abundance of the compound] which results in decreased expression of CLOCK mRNA (PMID 36877189)
- [Air Pollutants results in increased abundance of the compound] which results in decreased expression of CLPX mRNA (PMID 37586242)
- [[Gasoline co-treated with 1-Butanol] results in increased abundance of [the compound co-treated with Polycyclic Aromatic Hydrocarbons]] which results in increased expression of CLSTN1 mRNA (PMID 29432896)
- [Air Pollutants results in increased abundance of the compound analog] which results in decreased expression of CLTB mRNA (PMID 38156290)
- [Air Pollutants results in increased abundance of the compound] which results in increased expression of CLTB mRNA (PMID 34015297)
- [Air Pollutants results in increased abundance of the compound] which affects the expression of CLTCL1 mRNA (PMID 35248564)
- [Air Pollutants results in increased abundance of the compound] which results in decreased expression of CLU mRNA (PMID 38200189)
- oxidized-L-alpha-1-palmitoyl-2-arachidonoyl-sn-glycero-3-phosphorylcholine promotes the reaction [the compound affects the expression of CLU mRNA] (PMID 17655762)
- the compound promotes the reaction [oxidized-L-alpha-1-palmitoyl-2-arachidonoyl-sn-glycero-3-phosphorylcholine affects the expression of CLU mRNA] (PMID 17655762)
- [Air Pollutants results in increased abundance of the compound] which affects the methylation of CLYBL gene (PMID 38723642)
- [Air Pollutants results in increased abundance of the compound] which results in decreased expression of CMC1 mRNA (PMID 37586242)
- [[Gasoline co-treated with 1-Butanol] results in increased abundance of [the compound co-treated with Polycyclic Aromatic Hydrocarbons]] which results in increased expression of CMIP mRNA (PMID 29432896)
- [[Gasoline co-treated with Ethanol] results in increased abundance of [the compound co-treated with Polycyclic Aromatic Hydrocarbons]] which results in increased expression of CMIP mRNA (PMID 29432896)
- [Gasoline results in increased abundance of [the compound co-treated with Polycyclic Aromatic Hydrocarbons]] which results in increased expression of CMIP mRNA (PMID 29432896)
- [Air Pollutants results in increased abundance of the compound] which results in decreased expression of CMPK1 mRNA (PMID 37586242)
- [Air Pollutants results in increased abundance of the compound] which results in increased expression of CMSS1 mRNA (PMID 38156290)
- [[Gasoline co-treated with 1-Butanol] results in increased abundance of [the compound co-treated with Polycyclic Aromatic Hydrocarbons]] which results in increased expression of CMTM3 mRNA (PMID 29432896)
- [[Gasoline co-treated with Ethanol] results in increased abundance of [the compound co-treated with Polycyclic Aromatic Hydrocarbons]] which results in increased expression of CMTM3 mRNA (PMID 29432896)
- [Gasoline results in increased abundance of [the compound co-treated with Polycyclic Aromatic Hydrocarbons]] which results in increased expression of CMTM3 mRNA (PMID 29432896)
- [Air Pollutants results in increased abundance of the compound] which results in decreased expression of CMTM5 mRNA (PMID 38200189)
- [Air Pollutants results in increased abundance of the compound analog] which results in increased expression of CMTR2 mRNA (PMID 38156290)
- [Air Pollutants results in increased abundance of the compound] which results in decreased expression of CMTR2 mRNA (PMID 37586242)
- [Air Pollutants results in increased abundance of the compound] which results in increased expression of CMTR2 mRNA (PMID 38156290)
- [Air Pollutants results in increased abundance of the compound] which results in decreased expression of CNBP mRNA (PMID 37586242)
- [Air Pollutants results in increased abundance of the compound] which results in decreased expression of CNEP1R1 mRNA (PMID 37586242)
- [Air Pollutants results in increased abundance of the compound] which results in decreased expression of CNFN mRNA (PMID 38156290)
- [Air Pollutants results in increased abundance of the compound] which results in increased expression of CNFN mRNA (PMID 37586242)
- [Air Pollutants results in increased abundance of the compound] which results in decreased expression of CNIH1 mRNA (PMID 37586242)
- [Air Pollutants results in increased abundance of the compound analog] which results in decreased expression of CNIH2 mRNA (PMID 38156290)
- [Air Pollutants results in increased abundance of the compound] which results in decreased expression of CNIH2 mRNA (PMID 38156290)
- 2-methyl-2H-pyrazole-3-carboxylic acid (2-methyl-4-o-tolylazophenyl)amide inhibits the reaction [the compound results in decreased expression of CNN1 mRNA] (PMID 28655636)
- [Air Pollutants results in increased abundance of the compound analog] which results in decreased expression of CNN2 mRNA (PMID 38156290)
- [Air Pollutants results in increased abundance of the compound] which results in decreased expression of CNN2 mRNA (PMID 38156290)
- [[Gasoline co-treated with isobutyl alcohol] results in increased abundance of [the compound co-treated with Polycyclic Aromatic Hydrocarbons]] which results in decreased expression of CNN2 mRNA (PMID 29432896)
- [Air Pollutants results in increased abundance of the compound] which results in decreased expression of CNN3 mRNA (PMID 37586242)
- [Gasoline results in increased abundance of [the compound co-treated with Polycyclic Aromatic Hydrocarbons]] which results in decreased expression of CNN3 mRNA (PMID 29432896)
- [Air Pollutants results in increased abundance of the compound] which results in increased expression of CNOT3 mRNA (PMID 37586242)
- [Air Pollutants results in increased abundance of the compound] which results in decreased expression of CNOT6 mRNA (PMID 37586242)
- [Air Pollutants results in increased abundance of the compound] which results in decreased expression of CNOT7 mRNA (PMID 37586242)
- [Air Pollutants results in increased abundance of the compound] which results in increased expression of CNPPD1 mRNA (PMID 38200189)
- [Air Pollutants results in increased abundance of the compound] which results in decreased expression of CNPY4 mRNA (PMID 38156290)
- [[Gasoline co-treated with isobutyl alcohol] results in increased abundance of [the compound co-treated with Polycyclic Aromatic Hydrocarbons]] which results in decreased expression of CNPY4 mRNA (PMID 29432896)
- [Air Pollutants results in increased abundance of the compound analog] which results in decreased expression of CNR1 mRNA (PMID 38156290)
- [Air Pollutants results in increased abundance of the compound] which results in decreased expression of CNR1 mRNA (PMID 38156290)
- [Air Pollutants results in increased abundance of the compound analog] which results in increased expression of CNRIP1 mRNA (PMID 38156290)
- [Air Pollutants results in increased abundance of the compound] which results in decreased expression of CNRIP1 mRNA (PMID 37586242)
- [Air Pollutants results in increased abundance of the compound] which results in increased expression of CNRIP1 mRNA (PMID 38156290)
- [Air Pollutants results in increased abundance of the compound analog] which results in decreased expression of CNTFR mRNA (PMID 38156290)
- [Air Pollutants results in increased abundance of the compound] which results in decreased expression of CNTFR mRNA (PMID 38156290)
- [Air Pollutants results in increased abundance of the compound] which results in decreased expression of CNTN3 mRNA (PMID 37586242)
- [Air Pollutants results in increased abundance of the compound analog] which results in decreased expression of CNTNAP2 mRNA (PMID 38156290)
- [Air Pollutants results in increased abundance of the compound] which results in decreased expression of CNTNAP2 mRNA (PMID 38156290)
- [Gasoline results in increased abundance of [the compound co-treated with Polycyclic Aromatic Hydrocarbons]] which results in decreased expression of COA1 mRNA (PMID 29432896)
- [Air Pollutants results in increased abundance of the compound] which results in decreased expression of COA5 mRNA (PMID 37586242)
- [Air Pollutants results in increased abundance of the compound] which results in decreased expression of COA6 mRNA (PMID 37586242)
- [Air Pollutants results in increased abundance of the compound] which results in increased expression of COA8 mRNA (PMID 34015297)
- [[Gasoline co-treated with 1-Butanol] results in increased abundance of [the compound co-treated with Polycyclic Aromatic Hydrocarbons]] which results in increased expression of COA8 mRNA (PMID 29432896)
- [Gasoline results in increased abundance of [the compound co-treated with Polycyclic Aromatic Hydrocarbons]] which results in increased expression of COA8 mRNA (PMID 29432896)
- [Air Pollutants results in increased abundance of the compound analog] which results in decreased expression of COBL mRNA (PMID 38156290)
- [Air Pollutants results in increased abundance of the compound] which results in decreased expression of COBL mRNA (PMID 38156290)
- [Air Pollutants results in increased abundance of the compound] which results in decreased expression of COG6 mRNA (PMID 37586242)
- [Vehicle Emissions results in increased abundance of the compound] which results in increased expression of COG6 mRNA (PMID 36877189)
- [Air Pollutants results in increased abundance of the compound analog] which results in decreased expression of COL11A1 mRNA (PMID 38156290)
- [Air Pollutants results in increased abundance of the compound] which results in decreased expression of COL11A1 mRNA (PMID 37586242, 38156290)
- [Air Pollutants results in increased abundance of the compound analog] which results in decreased expression of COL12A1 mRNA (PMID 38156290)
- [Air Pollutants results in increased abundance of the compound] which results in decreased expression of COL12A1 mRNA (PMID 38156290)
- [Vehicle Emissions results in increased abundance of the compound] which results in decreased expression of COL12A1 mRNA (PMID 36877189)
- [Air Pollutants results in increased abundance of the compound] which results in decreased expression of COL13A1 mRNA (PMID 37586242)
- [Air Pollutants results in increased abundance of the compound] which results in decreased expression of COL15A1 mRNA (PMID 37586242)
- [Air Pollutants results in increased abundance of the compound] which results in decreased expression of COL16A1 mRNA (PMID 38156290)
- [[Gasoline co-treated with 1-Butanol] results in increased abundance of [the compound co-treated with Polycyclic Aromatic Hydrocarbons]] which results in increased expression of COL17A1 mRNA (PMID 29432896)
- [[Gasoline co-treated with Ethanol] results in increased abundance of [the compound co-treated with Polycyclic Aromatic Hydrocarbons]] which results in increased expression of COL17A1 mRNA (PMID 29432896)
- 2-methyl-2H-pyrazole-3-carboxylic acid (2-methyl-4-o-tolylazophenyl)amide inhibits the reaction [the compound results in decreased expression of COL18A1 mRNA] (PMID 28655636)
- [Vehicle Emissions results in increased abundance of the compound] which results in increased expression of COL18A1 mRNA (PMID 36877189)
- [Air Pollutants results in increased abundance of the compound analog] which results in decreased expression of COL1A1 mRNA (PMID 38156290)
- [Air Pollutants results in increased abundance of the compound] which results in decreased expression of COL1A1 mRNA (PMID 38156290)
- [Air Pollutants results in increased abundance of the compound] which results in increased expression of COL1A1 mRNA (PMID 37586242)
- [Air Pollutants results in increased abundance of the compound] which results in decreased expression of COL1A2 mRNA (PMID 38156290)
- [Air Pollutants results in increased abundance of the compound analog] which results in decreased expression of COL21A1 mRNA (PMID 38156290)
- [Air Pollutants results in increased abundance of the compound] which results in decreased expression of COL21A1 mRNA (PMID 38156290)
- [Air Pollutants results in increased abundance of the compound analog] which results in decreased expression of COL25A1 mRNA (PMID 38156290)
- [Air Pollutants results in increased abundance of the compound] which results in decreased expression of COL25A1 mRNA (PMID 38156290)
- [Vehicle Emissions results in increased abundance of the compound] which results in increased expression of COL25A1 mRNA (PMID 38156290)
- oxidized-L-alpha-1-palmitoyl-2-arachidonoyl-sn-glycero-3-phosphorylcholine promotes the reaction [the compound affects the expression of COL4A1 mRNA] (PMID 17655762)
- the compound promotes the reaction [oxidized-L-alpha-1-palmitoyl-2-arachidonoyl-sn-glycero-3-phosphorylcholine affects the expression of COL4A1 mRNA] (PMID 17655762)
- [Air Pollutants results in increased abundance of the compound analog] which results in decreased expression of COL4A4 mRNA (PMID 38156290)
- [Air Pollutants results in increased abundance of the compound] which results in decreased expression of COL4A4 mRNA (PMID 38156290)
- [Air Pollutants results in increased abundance of the compound analog] which results in decreased expression of COL4A5 mRNA (PMID 38156290)
- [Air Pollutants results in increased abundance of the compound] which results in decreased expression of COL4A5 mRNA (PMID 38156290)
- [Air Pollutants results in increased abundance of the compound analog] which results in decreased expression of COL5A1 mRNA (PMID 38156290)
- [Air Pollutants results in increased abundance of the compound] which results in decreased expression of COL5A1 mRNA (PMID 38156290)
- [Gasoline results in increased abundance of [the compound co-treated with Polycyclic Aromatic Hydrocarbons]] which results in decreased expression of COL5A1 mRNA (PMID 29432896)
- [Air Pollutants results in increased abundance of the compound analog] which results in decreased expression of COL5A2 mRNA (PMID 38156290)
- [Air Pollutants results in increased abundance of the compound] which results in decreased expression of COL5A2 mRNA (PMID 38156290)
- [Vehicle Emissions results in increased abundance of the compound] which results in increased expression of COL5A2 mRNA (PMID 36877189)
- [Air Pollutants results in increased abundance of the compound] which results in increased expression of COL6A1 mRNA (PMID 37586242)
- [Air Pollutants results in increased abundance of the compound] which results in decreased expression of COL7A1 mRNA (PMID 38156290)
- [[Gasoline co-treated with 1-Butanol] results in increased abundance of [the compound co-treated with Polycyclic Aromatic Hydrocarbons]] which results in increased expression of COL7A1 mRNA (PMID 29432896)
- [[Gasoline co-treated with Ethanol] results in increased abundance of [the compound co-treated with Polycyclic Aromatic Hydrocarbons]] which results in increased expression of COL7A1 mRNA (PMID 29432896)
- [Gasoline results in increased abundance of [the compound co-treated with Polycyclic Aromatic Hydrocarbons]] which results in increased expression of COL7A1 mRNA (PMID 29432896)
- [Air Pollutants results in increased abundance of the compound analog] which results in decreased expression of COL8A1 mRNA (PMID 38156290)
- [Air Pollutants results in increased abundance of the compound] which results in decreased expression of COL8A1 mRNA (PMID 38156290)
- [[Gasoline co-treated with Ethanol] results in increased abundance of [the compound co-treated with Polycyclic Aromatic Hydrocarbons]] which results in decreased expression of COL8A1 mRNA (PMID 29432896)
- [Gasoline results in increased abundance of [the compound co-treated with Polycyclic Aromatic Hydrocarbons]] which results in decreased expression of COL8A1 mRNA (PMID 29432896)
- [Air Pollutants results in increased abundance of the compound analog] which results in decreased expression of COL9A3 mRNA (PMID 38156290)
- [Air Pollutants results in increased abundance of the compound] which results in decreased expression of COL9A3 mRNA (PMID 38156290)
- [Air Pollutants results in increased abundance of the compound] which results in increased expression of COL9A3 mRNA (PMID 37586242)
- [Air Pollutants results in increased abundance of the compound] which results in increased expression of COLCA1 mRNA (PMID 37586242)
- [Air Pollutants results in increased abundance of the compound] which results in increased expression of COLEC12 mRNA (PMID 32487172)
- [[Gasoline co-treated with isobutyl alcohol] results in increased abundance of [the compound co-treated with Polycyclic Aromatic Hydrocarbons]] which results in decreased expression of COMMD1 mRNA (PMID 29432896)
- [Air Pollutants results in increased abundance of the compound] which results in decreased expression of COMMD2 mRNA (PMID 37586242)
- 2-methyl-2H-pyrazole-3-carboxylic acid (2-methyl-4-o-tolylazophenyl)amide inhibits the reaction [the compound results in decreased expression of COMMD5 mRNA] (PMID 28655636)
- [Air Pollutants results in increased abundance of the compound] which results in decreased expression of COMMD6 mRNA (PMID 37586242)
- [Air Pollutants results in increased abundance of the compound] which results in decreased expression of COMMD8 mRNA (PMID 37586242)
- [Air Pollutants results in increased abundance of the compound] which results in decreased expression of COMMD9 mRNA (PMID 38156290)
- [Vehicle Emissions results in increased abundance of the compound] which results in decreased expression of COPA mRNA (PMID 36877189)
- [Air Pollutants results in increased abundance of the compound] which results in decreased expression of COPB1 mRNA (PMID 37586242)
- [Air Pollutants results in increased abundance of the compound] which results in increased expression of COPB2-DT mRNA (PMID 38156290)
- [Air Pollutants results in increased abundance of the compound analog] which results in decreased expression of COPE mRNA (PMID 38156290)
- [Air Pollutants results in increased abundance of the compound] which results in decreased expression of COPE mRNA (PMID 38156290)
- [[Gasoline co-treated with 1-Butanol] results in increased abundance of [the compound co-treated with Polycyclic Aromatic Hydrocarbons]] which results in increased expression of COPE mRNA (PMID 29432896)
- [Gasoline results in increased abundance of [the compound co-treated with Polycyclic Aromatic Hydrocarbons]] which results in increased expression of COPE mRNA (PMID 29432896)
- [Air Pollutants results in increased abundance of the compound] which results in decreased expression of COPRS mRNA (PMID 37586242)
- [Air Pollutants results in increased abundance of the compound] which results in decreased expression of COPS2 mRNA (PMID 37586242)
- [Air Pollutants results in increased abundance of the compound] which results in decreased expression of COPS3 mRNA (PMID 37586242)
- [[Gasoline co-treated with Ethanol] results in increased abundance of [the compound co-treated with Polycyclic Aromatic Hydrocarbons]] which results in decreased expression of COPS3 mRNA (PMID 29432896)
- [Air Pollutants results in increased abundance of the compound] which results in decreased expression of COPS4 mRNA (PMID 37586242)
- [Air Pollutants results in increased abundance of the compound] which results in decreased expression of COPS5 mRNA (PMID 37586242)
- [Vehicle Emissions results in increased abundance of the compound] which results in decreased expression of COPS5 mRNA (PMID 36877189)
- [Air Pollutants results in increased abundance of the compound] which results in increased expression of COPZ2 mRNA (PMID 38156290)
- [Air Pollutants results in increased abundance of the compound] which results in decreased expression of COQ10A mRNA (PMID 38156290)
- [Air Pollutants results in increased abundance of the compound] which results in decreased expression of COQ3 mRNA (PMID 37586242)
- [[Gasoline co-treated with isobutyl alcohol] results in increased abundance of [the compound co-treated with Polycyclic Aromatic Hydrocarbons]] which results in decreased expression of COQ3 mRNA (PMID 29432896)
- [Air Pollutants results in increased abundance of the compound] which results in decreased expression of COQ5 mRNA (PMID 37586242)
- [[Gasoline co-treated with 1-Butanol] results in increased abundance of [the compound co-treated with Polycyclic Aromatic Hydrocarbons]] which results in decreased expression of COQ5 mRNA (PMID 29432896)
- [[Gasoline co-treated with Ethanol] results in increased abundance of [the compound co-treated with Polycyclic Aromatic Hydrocarbons]] which results in decreased expression of COQ5 mRNA (PMID 29432896)
- [[Gasoline co-treated with isobutyl alcohol] results in increased abundance of [the compound co-treated with Polycyclic Aromatic Hydrocarbons]] which results in decreased expression of COQ5 mRNA (PMID 29432896)
- [Gasoline results in increased abundance of [the compound co-treated with Polycyclic Aromatic Hydrocarbons]] which results in decreased expression of COQ5 mRNA (PMID 29432896)
- 2-methyl-2H-pyrazole-3-carboxylic acid (2-methyl-4-o-tolylazophenyl)amide inhibits the reaction [the compound results in increased expression of COQ6 mRNA] (PMID 28655636)
- [[Gasoline co-treated with 1-Butanol] results in increased abundance of [the compound co-treated with Polycyclic Aromatic Hydrocarbons]] which results in increased expression of COQ6 mRNA (PMID 29432896)
- [Vehicle Emissions results in increased abundance of the compound] which results in decreased expression of COQ8B mRNA (PMID 36877189)
- [Air Pollutants results in increased abundance of the compound analog] which results in decreased expression of CORO1A mRNA (PMID 38156290)
- [Air Pollutants results in increased abundance of the compound] which results in decreased expression of CORO1A mRNA (PMID 38156290)
- [Air Pollutants results in increased abundance of the compound analog] which results in decreased expression of CORO1B mRNA (PMID 38156290)
- [Air Pollutants results in increased abundance of the compound] which results in decreased expression of CORO1C mRNA (PMID 37586242)
- [[Gasoline co-treated with 1-Butanol] results in increased abundance of [the compound co-treated with Polycyclic Aromatic Hydrocarbons]] which results in increased expression of CORO1C mRNA (PMID 29432896)
- [Air Pollutants results in increased abundance of the compound analog] which results in decreased expression of CORO6 mRNA (PMID 38156290)
- [Air Pollutants results in increased abundance of the compound] which results in decreased expression of CORO6 mRNA (PMID 38156290)
- [Vehicle Emissions results in increased abundance of the compound] which results in increased expression of CORO6 mRNA (PMID 38156290)
- [Gasoline results in increased abundance of [the compound co-treated with Polycyclic Aromatic Hydrocarbons]] which results in increased expression of CORO7 mRNA (PMID 29432896)
- [[Gasoline co-treated with isobutyl alcohol] results in increased abundance of [the compound co-treated with Polycyclic Aromatic Hydrocarbons]] which results in increased expression of COTL1 mRNA (PMID 29432896)
- [Air Pollutants results in increased abundance of the compound] which results in decreased expression of COX1 mRNA (PMID 38200189)
- [[Gasoline co-treated with Ethanol] results in increased abundance of [the compound co-treated with Polycyclic Aromatic Hydrocarbons]] which results in decreased expression of COX10 mRNA (PMID 29432896)
- [Air Pollutants results in increased abundance of the compound] which results in decreased expression of COX10-DT mRNA (PMID 37586242)
- [Air Pollutants results in increased abundance of the compound] which results in decreased expression of COX11 mRNA (PMID 37586242)
- [Air Pollutants results in increased abundance of the compound] which results in decreased expression of COX16 mRNA (PMID 38156290)
- [[Gasoline co-treated with isobutyl alcohol] results in increased abundance of [the compound co-treated with Polycyclic Aromatic Hydrocarbons]] which results in decreased expression of COX16 mRNA (PMID 29432896)
- [Gasoline results in increased abundance of [the compound co-treated with Polycyclic Aromatic Hydrocarbons]] which results in decreased expression of COX16 mRNA (PMID 29432896)
- [Air Pollutants results in increased abundance of the compound] which results in increased expression of COX19 mRNA (PMID 38156290)
- [[Gasoline co-treated with 1-Butanol] results in increased abundance of [the compound co-treated with Polycyclic Aromatic Hydrocarbons]] which results in decreased expression of COX19 mRNA (PMID 29432896)
- [Gasoline results in increased abundance of [the compound co-treated with Polycyclic Aromatic Hydrocarbons]] which results in decreased expression of COX19 mRNA (PMID 29432896)
- [Air Pollutants results in increased abundance of the compound] which results in decreased expression of COX2 mRNA (PMID 38156290, 38200189)
- [Air Pollutants results in increased abundance of the compound] which results in decreased expression of COX20 mRNA (PMID 38156290)
- [Air Pollutants results in increased abundance of the compound] which results in decreased expression of COX3 mRNA (PMID 38156290, 38200189)
- [Air Pollutants results in increased abundance of the compound] which results in decreased expression of COX5A mRNA (PMID 37586242)
- [Air Pollutants results in increased abundance of the compound] which affects the expression of COX5B mRNA (PMID 35091019)
- [Air Pollutants results in increased abundance of the compound] which results in decreased expression of COX6B1 mRNA (PMID 38156290)
- [Air Pollutants results in increased abundance of the compound] which results in decreased expression of COX6C mRNA (PMID 37586242)
- [Air Pollutants results in increased abundance of the compound] which results in decreased expression of COX7A1 mRNA (PMID 37586242)
- [Air Pollutants results in increased abundance of the compound] which results in decreased expression of COX7A2 mRNA (PMID 37586242, 38156290)
- [Air Pollutants results in increased abundance of the compound] which results in decreased expression of COX7A2L mRNA (PMID 37586242)
- [Air Pollutants results in increased abundance of the compound] which results in decreased expression of COX7B mRNA (PMID 37586242, 38156290)
- [Air Pollutants results in increased abundance of the compound] which results in decreased expression of COX7C mRNA (PMID 38156290)
- [[Gasoline co-treated with isobutyl alcohol] results in increased abundance of [the compound co-treated with Polycyclic Aromatic Hydrocarbons]] which results in decreased expression of COX7C mRNA (PMID 29432896)
- [Air Pollutants results in increased abundance of the compound] which results in decreased expression of COXFA4 mRNA (PMID 37586242)
- [Air Pollutants results in increased abundance of the compound analog] which results in decreased expression of CPA4 mRNA (PMID 38156290)
- [Air Pollutants results in increased abundance of the compound] which results in decreased expression of CPA4 mRNA (PMID 36685853, 37586242, 38156290)
- [[Gasoline co-treated with 1-Butanol] results in increased abundance of [the compound co-treated with Polycyclic Aromatic Hydrocarbons]] which results in decreased expression of CPA4 mRNA (PMID 29432896)

Compound: Particulate Matter (MeSH D052638)
